Organism: Bacillus subtilis 168
Source: DBTBS 4.1

Genes
Genes Synonyms Direction Genome position Function COG ID
yfjM
+ 877599..878051

 
yfjL yztA + 878081..878770

 

Operon evidence: Northern blotting
Reference: BSORF, Genbank D78509

Promoters

No Data

Terminator

Terminator sequence Absolute position Position from stop codon Free energy [kcal/mol] Downstream of
TCAAAGGCCGGGTGATATCCGGTCTTTTTTTTGCATGCT
     >>>>>>>>   <<<<<<<<
878811..878829
41..59
-11.7
yfjL

Regulated operon: yfjML
